Organism: Staphylococcus aureus (strain MRSA252)

Sub-pathway: XMP from IMP
Step 1 of 1: Inosine-5'-monophosphate dehydrogenase, gene guaB (SAR0408), UniProt Q6GJQ7, EC 1.1.1.205
  IMP + NAD(+) + H2O = XMP + NADH + H(+) [RHEA:11708]
  Cofactors: K(+)
  Regulation: Mycophenolic acid (MPA) is a non-competitive inhibitor that prevents formation of the closed enzyme conformation by binding to the same site as the amobile flap. In contrast, mizoribine monophosphate (MZP) is a competitive inhibitor that induces the closed conformation. MPA is a potent inhibitor of mammalian IMPDHs but a poor inhibitor of the bacterial enzymes. MZP is a more potent inhibitor of bacterial IMPDH.
  Evidence for the pathway: by sequence model

Pathway: XMP biosynthesis via de novo pathway (purine metabolism) in Staphylococcus aureus (strain MRSA252).
